Relations of Homo sapiens LINC02078 in Comparative Toxicogenomics Database, through Pathway Commons

LINC02078 is affected by propanal [PMID 26079696].